Reaction: water (CHEBI:15377) + feruloyl-CoA(4-) (CHEBI:57276) => acetyl-CoA(4-) (CHEBI:57288) + vanillin (CHEBI:18346)

Catalytic residues:
- Met70 (Met70 in PDB 2vss chain A, CATH 3.90.226.10), main-N: electrostatic stabiliser, hydrogen bond donor
- Gly120 (Gly120 in PDB 2vss chain A, CATH 3.90.226.10), main-N: electrostatic stabiliser, hydrogen bond donor
- Tyr239 (Tyr239 in PDB 2vss chain B): electrostatic stabiliser, hydrogen bond donor, steric role
- Tyr75 (Tyr75 in PDB 2vss chain A, CATH 3.90.226.10): electrostatic stabiliser, hydrogen bond donor, steric role
- Glu143 (Glu143 in PDB 2vss chain A, CATH 3.90.226.10): activator, proton acceptor, proton donor

Mechanism proposal 1 (rating 3 of 3): In the first half-reaction (the hydrolysis of acyl-CoA thioester of ferulic acid) tautomerisation leads to the formation of a quinone-methide-enolate. This is followed by addition of a water molecule leading to the formation of the product of this half-reaction: 4-hydroxy-3-methoxyphenyl-Beta-hydroxypropiony-SCoA. The second half-reaction is the retro-aldol cleavage of the hydrated intermediate to yield vanillin (4-hydroxy-3-methoxy-benzaldehyde) and acetyl-CoA.
Step 1. Ionisation of the phenol group of feruloyl-CoA is induced by hydrogen bonding with the side chains of Tyr75 and Tyr239'. A tautomerisation leads to the formation of a quinone-methide-enolate which is stabilised in the oxyanion hole formed by the backbone amides of Met70 and Gly120
Step 2. The quinone-methide-enolate is the substrate for hydration by a water molecule activated by Glu143.
Step 3. Glu-143 acts as acid to protonate the double bond leading to the intermediate 4-hydroxy-3-methoxyphenyl-Beta-hydroxypropiony-SCoA
Step 4. A retro-aldol reaction generates acetyl-CoA and vanillin. Glu143 may act as a catalytic base. The reaction might also be favoured by strain effects exerted by the binding of the phenolic hydroxyl by Tyr75 and Tyr239'.
Chemical components: bimolecular nucleophilic addition, intermediate terminated, keto-enol tautomerisation, overall product formed, native state of enzyme regenerated, unimolecular elimination by the conjugate base, intermediate collapse, assisted keto-enol tautomerisation, overall reactant used, intermediate formation, proton transfer
References: (PMID:18479250); (PMID:9461612); (PMID:17139085); doi:10.1002/qua.24551; (PMID:19563771)

The enzyme is feruloyl CoA hydratase/lyase (EC 4.-.-.-), M-CSA entry 347. Reference protein:  (O69762) of Pseudomonas fluorescens.
Catalyses the hydration of the acyl-CoA thioester of ferulic acid and the subsequent retro-aldol cleavage of the hydrated intermediate to yield vanillin (4-hydroxy-3-methoxy-benzaldehyde) and acetyl-CoA. This is a member of the crotonase superfamily.
